Organism: Lactobacillus helveticus (strain DPC 4571)

Sub-pathway: CoA from (R)-pantothenate
Step 4 of 5: Phosphopantetheine adenylyltransferase, gene coaD (lhv_0886), UniProt A8YUR4, EC 2.7.7.3
  (R)-4'-phosphopantetheine + ATP + H(+) = 3'-dephospho-CoA + diphosphate [RHEA:19801]
  Cofactors: Mg(2+)
  Location: Cytoplasm
  Function: Reversibly transfers an adenylyl group from ATP to 4'-phosphopantetheine, yielding dephospho-CoA (dPCoA) and pyrophosphate.
  Evidence for the pathway: by sequence model

Pathway: coenzyme A biosynthesis (cofactor biosynthesis) in Lactobacillus helveticus (strain DPC 4571).
